Curated chemical-gene interactions, Comparative Toxicogenomics Database
Organism: Naja naja

Effects on cell and tissue processes:
- the compound results in decreased phospholipase A2 activity (PMID 27571102)

Compound: varespladib methyl (MeSH C545088)
